EC 1.3.7.15: chlorophyllide a reductase (BRENDA)
Reaction: 3-deacetyl-3-(1-hydroxyethyl)bacteriochlorophyllide a + 2 oxidized ferredoxin [iron-sulfur] cluster + ADP + phosphate = 3-devinyl-3-(1-hydroxyethyl)chlorophyllide a + 2 reduced ferredoxin [iron-sulfur] cluster + ATP + H2O + 2 H+
Class: Oxidoreductases > Acting on the CH-CH group of donors > With an iron-sulfur protein as acceptor
Synonyms: (BchY/BchZ)2 protein, a-COR, BchA, bchB, bchL, bchN, BchX, BchX/Y/Z, BchXYZ, BchY, BchZ, chlorophyllide a oxidoreductase, chlorophyllide oxidoreductase, chlorophyllide reductase, COR, COR 8VR, dark-operative protochlorophyllide oxidoreductase, DPOR, EC 1.3.99.35, light-independent chlorophyllide reductase
KEGG pathways: Biosynthesis of secondary metabolites; Porphyrin metabolism
MetaCyc pathways: bacteriochlorophyll a biosynthesis; bacteriochlorophyll c biosynthesis; bacteriochlorophyll d biosynthesis; bacteriochlorophyll e biosynthesis; chlorophyll a biosynthesis III

Nomata, J.; Mizoguchi, T.; Tamiaki, H.; Fujita, Y. A second nitrogenase-like enzyme for bacteriochlorophyll biosynthesis: reconstitution of chlorophyllide a reductase with purified X-protein (BchX) and YZ-protein (BchY-BchZ) from Rhodobacter capsulatus (2006), J. Biol. Chem., 281, 15021-15028.
Organisms: Rhodobacter capsulatus
Natural substrates and products: chlorophyllide a + AH2 + ATP + H2O -> 3-deacetyl-3-vinylbacteriochlorophyllide a + A + ADP + phosphate
Substrates and products: chlorophyllide a + AH2 + ATP + H2O -> 3-deacetyl-3-vinylbacteriochlorophyllide a + A + ADP + phosphate (the enzyme catalyses trans-reduction of the B-ring of chlorophyllide a. The product has the (7R,8R)-configuration)
Metals and ions: [4Fe-4S]-center
pH optimum: 8 (assay at)
Temperature optimum: 34 °C (assay at)
Cloning: reconstitution of chlorophyllide a reductase with purified proteins. Two Rhodobacter capsulatus strains that overexpress Strep-tagged BchX and BchY are isolated. Strep-tagged BchX is purified as a single polypeptide, and BchZ is co-purified with Strep-tagged BchY. When BchX and BchY-BchZ components are incubated with chlorophyllide a, ATP, and dithionite under anaerobic conditions, chlorophyllide a is converted to a new pigment
Names used: BchX; BchY; BchZ

Kim, E.; Kim, J.; Rhee, H.; Lee, J. Growth arrest of Synechocystis sp. PCC6803 by superoxide generated from heterologously expressed Rhodobacter sphaeroides chlorophyllide a reductase (2009), FEBS Lett., 583, 219-223.
Organisms: Cereibacter sphaeroides, Cereibacter sphaeroides KD131
Protein: B9KK02 [Cereibacter sphaeroides, Cereibacter sphaeroides KD131]
Function: physiological function (heterologous expression of subunits bchXYZ in Synechocystis sp. PCC6803 results in decrease in photosynthetic growth. An increase in cytosolic superoxide dismutase level in the recombinant Synechocystis sp. PCC6803 completely reversed the growth cessation, demonstraing that chlorophyllide a reductase generates superoxide in Synechocystis sp. PCC6803) [Cereibacter sphaeroides]
Names used: COR [Cereibacter sphaeroides]

Kim, E.J.; Kim, J.S.; Lee, I.H.; Rhee, H.J.; Lee, J.K. Superoxide generation by chlorophyllide a reductase of Rhodobacter sphaeroides (2008), J. Biol. Chem., 283, 3718-3730.
Organisms: Cereibacter sphaeroides, Cereibacter sphaeroides KD131
Protein: B9KK02 (reductase subunit BchX) [Cereibacter sphaeroides, Cereibacter sphaeroides KD131]
Substrates and products: holoenzyme is composed of subunits BchX, BchY, and BchZ, and reduces ring B of chlorophyllide a using NADH under anaerobic conditions. It generates superoxide at low O2 concentrations. Superoxide is generated not from FMN of reductase subunit BchX but from heme of subunit BchZ [Cereibacter sphaeroides, Cereibacter sphaeroides KD131]
Cofactors: FMN [Cereibacter sphaeroides]; iron-sulfur centre [Cereibacter sphaeroides]
Stability: enzyme is labile in the presence of O2 [Cereibacter sphaeroides]

McGlynn, P.; Hunter, C.N. Genetic analysis of the bchC and bchA genes of Rhodobacter sphaeroides (1993), Mol. Gen. Genet., 236, 227-234.
Organisms: Cereibacter sphaeroides, Cereibacter sphaeroides DSM 158
Protein: bchX (Q02431) [Cereibacter sphaeroides, Cereibacter sphaeroides DSM 158]
Function: physiological function (the bchA locus contains three genes bchX, Y and Z, which are essential for the reduction of 2-devinyl-2-hydroxyethyl chlorophyllide a. BchX may supply electrons for reduction of 2-devinyl-2-hydroxyethyl chlorophyllide a) [Cereibacter sphaeroides]
Names used: BchA [Cereibacter sphaeroides]; BchX [Cereibacter sphaeroides]

Harada, J.; Mizoguchi, T.; Tsukatani, Y.; Yokono, M.; Tanaka, A.; Tamiaki, H. Chlorophyllide a oxidoreductase works as one of the divinyl reductases specifically involved in bacteriochlorophyll a biosynthesis (2014), J. Biol. Chem., 289, 12716-12726.
Organisms: Cereibacter sphaeroides, Cereibacter sphaeroides J001
Natural substrates and products: 3-deacetyl-3-vinylbacteriochlorophyllide a + oxidized ferredoxin [iron-sulfur] cluster + ADP + phosphate -> chlorophyllide a + reduced ferredoxin [iron-sulfur] cluster + ATP + H2O + H+ [Cereibacter sphaeroides, Cereibacter sphaeroides J001]
Names used: BchX/Y/Z [Cereibacter sphaeroides]; chlorophyllide a oxidoreductase [Cereibacter sphaeroides]; COR [Cereibacter sphaeroides]

Nomata, J.; Terauchi, K.; Fujita, Y. Stoichiometry of ATP hydrolysis and chlorophyllide formation of dark-operative protochlorophyllide oxidoreductase from Rhodobacter capsulatus (2016), Biochem. Biophys. Res. Commun., 470, 704-709.
Organisms: Rhodobacter capsulatus
Natural substrates and products: protochlorophyllide + reduced ferredoxin [iron-sulfur] cluster + ATP + H2O + H+ -> chlorophyllide a + oxidized ferredoxin [iron-sulfur] cluster + ADP + phosphate
Substrates and products: protochlorophyllide + reduced dithionite + ATP + H2O + H+ -> chlorophyllide a + oxidized dithionite + ADP + phosphate
Cofactors: [4Fe-4S]-center
Purification: Strep-Tactin, column chromatography
Names used: bchB (subunit); bchL (subunit); bchN (subunit); dark-operative protochlorophyllide oxidoreductase; DPOR

Kiesel, S.; Waetzlich, D.; Lange, C.; Reijerse, E.; Broecker, M.J.; Ruediger, W.; Lubitz, W.; Scheer, H.; Moser, J.; Jahn, D. Iron-sulfur cluster-dependent catalysis of chlorophyllide a oxidoreductase from Roseobacter denitrificans (2015), J. Biol. Chem., 290, 1141-1154.
Organisms: Roseobacter denitrificans
Natural substrates and products: bacteriochlorophyllide a + oxidized ferredoxin [iron-sulfur] cluster + ADP + phosphate -> 3-acetyl-3-devinylchlorophyllide a + reduced ferredoxin [iron-sulfur] cluster + ATP + H2O + H+
Cofactors: [4Fe-4S]-center
Variants: C145A (the mutant of subunit BchY is inactive); C35A (the mutant of subunit BchZ is inactive); C35D (the mutant of subunit BchZ is inactive); C35D (the mutant of subunit BchZ shows 60% of wild type activity); C35D/S94C (the mutant of subunit BchZ is inactive); C35S (the mutant of subunit BchZ is inactive); C62A (the mutant of subunit BchY is inactive); C86A (the mutant of subunit BchY shows 50% of wild type activity); C87A (the mutant of subunit BchY is inactive)
Subunits: x * 53000 + x * 56000 + x * 53000, SDS-PAGE
Molecular weight: 53000 Da; 56000 Da
Cloning: expressed in Escherichia coli BL21(DE3) cells
Purification: Ni2+-loaded chelating Sepharose column chromatography
Names used: (BchY/BchZ)2 protein; BchX (subunit); BchY (subunit); BchZ (subunit); COR

Gupta, R.S.; Khadka, B. Evidence for the presence of key chlorophyll-biosynthesis-related proteins in the genus Rubrobacter (Phylum Actinobacteria) and its implications for the evolution and origin of photosynthesis (2016), Photosynth. Res., 127, 201-218.
Organisms: no activity in Rubrobacter xylanophilus, Rubrobacter radiotolerans
Organism: no activity in [Rubrobacter radiotolerans]

Yamamoto, H.; Mizoguchi, T.; Tsukatani, Y.; Tamiaki, H.; Kurisu, G.; Fujita, Y. Chlorophyllide a oxidoreductase preferentially catalyzes 8-vinyl reduction over B-ring reduction of 8-vinyl chlorophyllide a in the late steps of bacteriochlorophyll biosynthesis (2020), ChemBioChem, 21, 1760-1766 .
Organisms: Rhodobacter capsulatus, Rhodobacter capsulatus ATCC BAA-309, Rhodobacter capsulatus NBRC 16581, Rhodobacter capsulatus SB1003
Protein: bchX (P26177) (gene bchX) [Rhodobacter capsulatus, Rhodobacter capsulatus ATCC BAA-309, Rhodobacter capsulatus NBRC 16581, Rhodobacter capsulatus SB1003]
Natural substrates and products: 3-acetyl-3-devinylchlorophyllide a + 2 reduced ferredoxin [iron-sulfur] cluster + ATP + H2O + 2 H+ -> bacteriochlorophyllide a + 2 oxidized ferredoxin [iron-sulfur] cluster + ADP + phosphate [Rhodobacter capsulatus, Rhodobacter capsulatus NBRC 16581, Rhodobacter capsulatus ATCC BAA-309, Rhodobacter capsulatus SB1003]; 8-vinyl chlorophyllide a + 2 reduced ferredoxin [iron-sulfur] cluster + 2 H+ -> chlorophyllide a + 2 oxidized ferredoxin [iron-sulfur] cluster [Rhodobacter capsulatus, Rhodobacter capsulatus NBRC 16581, Rhodobacter capsulatus ATCC BAA-309, Rhodobacter capsulatus SB1003]
Substrates and products: enzyme COR has an alternative 8VR activity in addition to the B-ring C7=C8 double bond reduction activity, cf. EC 1.3.7.13 or EC 1.3.1.75 [Rhodobacter capsulatus, Rhodobacter capsulatus NBRC 16581, Rhodobacter capsulatus ATCC BAA-309, Rhodobacter capsulatus SB1003]
Cofactors: ATP [Rhodobacter capsulatus]; Fe-S center (a [4Fe-4S] cluster is bound at the interface between the BchX homodimer and the YZ protein of the COR enzyme complex) [Rhodobacter capsulatus]; Ferredoxin [Rhodobacter capsulatus]
Metals and ions: Mg2+ (required) [Rhodobacter capsulatus]
Inhibitors (-): 8-vinyl chlorophyllide a (inhibitory effect of 8 V-Chlide on 3 V-BChlide production inhibitory effect of 8 V-Chlide on the C7=C8 reduction of COR) [Rhodobacter capsulatus]
KM: 0.0014 mM for 8-vinyl chlorophyllide a (recombinant enzyme BchX/BchY, pH and temperature not specified in the publication) [Rhodobacter capsulatus]
kcat: 0.00027 s-1 for 8-vinyl chlorophyllide a (recombinant enzyme BchX/BchY, pH and temperature not specified in the publication) [Rhodobacter capsulatus]
Function: metabolism (bacteriochlorophyll a (BChl) is an essential pigment for anoxygenic photosynthesis. In late steps of the BChl biosynthesis of Rhodobacter capsulatus, the C8 vinyl group and C7=C8 double bond of 8-vinyl chlorophyllide a (8 V-Chlide) are reduced by a C8 vinyl reductase (8VR), BciA (EC 1.3.1.75) or BciB (EC 1.3.7.13), and a nitrogenase-like enzyme, chlorophyllide a oxidoreductase (COR), respectively, to produce 3-vinyl-bacteriochlorphyllide a. BciB is a FAD-containing FeS protein that uses reduced ferredoxin as the reductant for the 8-vinyl reduction of 8 V-Chlide or 8 V-PChlide, while BciA utilizes NADPH) [Rhodobacter capsulatus]; physiological function (bacteriochlorophyll a (BChl) is an essential pigment for anoxygenic photosynthesis. In late steps of the BChl biosynthesis of Rhodobacter capsulatus, the C8 vinyl group and C7=C8 double bond of 8-vinyl chlorophyllide a (8 V-Chlide) are reduced by a C8 vinyl reductase (8VR), BciA (EC 1.3.1.75) or BciB (EC 1.3.7.13), and a nitrogenase-like enzyme, chlorophyllide a oxidoreductase (COR), respectively, to produce 3-vinyl-bacteriochlorphyllide a. The COR activity can act as a third 8VR, confirmed in vivo by the loss of 8VR activity mutants lacking bciA and genes encoding subunits of COR. In contrast to BciA and BciB, COR is a nitrogenase-like complex enzyme consisting of two separable components, the X protein (a BchX dimer) and the YZ protein (a BchY-BchZ heterotetramer). The X protein serves as the reductase component by transferring electrons from a [4Fe-4S] cluster held in the interface between the BchX homodimer and the YZ protein. The YZ protein is the catalytic component, as it accepts electrons from the X protein and transfers them to the Chlide substrate via a [4Fe-4S] cluster, to produce 3-vinyl bacteriochlorophyllide a (3 V-BChlide). 3 V-BChlide is produced via Chlide rather than via 3,8-divinyl BChlide (81,82-didehydro-3 V-BChlide)) [Rhodobacter capsulatus]
Subunits: In contrast to BciA and BciB, COR is a nitrogenase-like complex enzyme consisting of two separable components, the X protein (a BchX dimer) and the YZ protein (a BchY-BchZ heterotetramer). The X protein serves as the reductase component by transferring electrons from a [4Fe-4S] cluster held in the interface between the BchX homodimer to the YZ protein. The YZ protein is the catalytic component, as it accepts electrons from the X protein and transfers them to the Chlide substrate via a [4Fe-4S] cluster, to produce 3-vinyl bacteriochlorophyllide a (3 V-BChlide) [Rhodobacter capsulatus]
Cloning: genes bchX and bchY, recombinant expression of GST-tagged BchX and BchY in Escherichia coli [Rhodobacter capsulatus]
Purification: copurification of recombinant GST-tagged BchX and BchY from Escherichia coli by glutathione affinity chromatography [Rhodobacter capsulatus]
Names used: chlorophyllide a oxidoreductase [Rhodobacter capsulatus]; COR [Rhodobacter capsulatus]; COR 8VR [Rhodobacter capsulatus]

Azai, C.; Kobayashi, M.; Mizoguchi, T.; Tamiaki, H.; Terauchi, K.; Tsukatani, Y. Rapid C8-vinyl reduction of divinyl-chlorophyllide a by BciA from Rhodobacter capsulatus (2018), J. Photochem. Photobiol. A, 353, 661-666 .
Organisms: Rhodobacter capsulatus, Rhodobacter capsulatus ATCC BAA-309, Rhodobacter capsulatus NBRC 16581, Rhodobacter capsulatus SB1003
Protein: bchX (P26177), bchY (P26178), bchZ (P26179) (genes bchX, bchY, and bchZ encoding the three subunits of the enzyme) [Rhodobacter capsulatus, Rhodobacter capsulatus ATCC BAA-309, Rhodobacter capsulatus NBRC 16581, Rhodobacter capsulatus SB1003]
Natural substrates and products: 3-acetyl-3-devinylchlorophyllide a + 2 reduced ferredoxin [iron-sulfur] cluster + ATP + H2O + 2 H+ -> bacteriochlorophyllide a + 2 oxidized ferredoxin [iron-sulfur] cluster + ADP + phosphate [Rhodobacter capsulatus, Rhodobacter capsulatus NBRC 16581, Rhodobacter capsulatus ATCC BAA-309, Rhodobacter capsulatus SB1003]; 8-vinyl chlorophyllide a + 2 reduced ferredoxin [iron-sulfur] cluster + 2 H+ -> chlorophyllide a + 2 oxidized ferredoxin [iron-sulfur] cluster [Rhodobacter capsulatus, Rhodobacter capsulatus NBRC 16581, Rhodobacter capsulatus ATCC BAA-309, Rhodobacter capsulatus SB1003]
Cofactors: FAD [Rhodobacter capsulatus]; Fe-S center [Rhodobacter capsulatus]; Ferredoxin [Rhodobacter capsulatus]
KM: oligomeric BciA provides a kcat/Km value of 0.029/s * microM, which is 15fold higher than the value of a-COR towards Chlide a (0.0019/s * microM when the ratio of BchX:BchYZ is 4:1) [Rhodobacter capsulatus]; 0.0059 mM for 8-vinyl chlorophyllide a (pH 8.0, 22°C, recombinant BchYZ heterodimer) [Rhodobacter capsulatus]
kcat: 0.011 s-1 for 8-vinyl chlorophyllide a (pH 8.0, 22°C, recombinant BchYZ heterodimer) [Rhodobacter capsulatus]
kcat/KM: 1.864 mM-1 s-1 for 8-vinyl chlorophyllide a (pH 8.0, 22°C, recombinant BchYZ heterodimer) [Rhodobacter capsulatus]
Function: evolution (BciA (EC 1.3.1.75, NADPH-dependent C8 divinyl reductase) is a much faster and less energy consuming catalytic enzyme than the chlorophyllide oxidoreductase (COR). This finding implies that the bciA gene was acquired in each ancestral lineage by multiple horizontal gene transfer events after the establishment of anoxygenic photosynthesis. The high demand of Chl for large antenna complexes might have a major selective pressure for the evolutionary acquisition of an auxiliary divinyl reductase, BciA. Compared to the enzymatic activity of a-COR, BciA from Rhodobacter capsulatus has a lower affinity for DV-Chlide a but a much higher specific activity) [Rhodobacter capsulatus]; physiological function (chlorophyllide (Chlide) oxidoreductase, COR, is a unique BChl biosynthesis enzyme which shows distinct substrate recognition and hydrogen addition activities, depending on the host strain. COR in BChl a-producing phototrophic bacteria (a-COR) catalyzes the C7=C8 double bond reduction of Chlide a, whereas COR in BChl b- and BChl g-producing bacteria (b/g-COR) forms the C8-ethylidene group using DV-Chlide a as the substrate. Chlorophyllide oxidoreductase (COR) reduces the C7=C8 double bond of chlorophyllide a (Chlide a) bearing the C8-ethyl group, but also potentially catalyzes the reduction of the C8-vinyl group of divinyl-chlorophyllide a (DV-Chlide a). DV-Chlide a is a universal precursor for chlorophyll or bacteriochlorophyll biosynthesis in all photosynthetic organisms) [Rhodobacter capsulatus]
Subunits: one BchYZ heterodimer is assumed as a minimal active protomer [Rhodobacter capsulatus]
pH optimum: 8 (assay at) [Rhodobacter capsulatus]
Temperature optimum: 22 °C (assay at room temperature) [Rhodobacter capsulatus]
Names used: a-COR [Rhodobacter capsulatus]; BchX [Rhodobacter capsulatus]; BchY [Rhodobacter capsulatus]; BchZ [Rhodobacter capsulatus]; COR [Rhodobacter capsulatus]

Moser, J.; Jasper, J.; Ramos, J.; Sowa, S.; Layer, G. Expression, purification, and activity analysis of chlorophyllide oxidoreductase and Ni2+-sirohydrochlorin a,c-diamide reductase (2019), Methods Mol. Biol., 1876, 125-140 .
Organisms: Roseobacter denitrificans, Roseobacter denitrificans ATCC 33942
Protein: bchZ (P26277), bchY (Q16DU8), bchX (Q16DU7) (genes bchX, bchY, and bchZ; Erythrobacter sp. strain OCh 114) [Roseobacter denitrificans, Roseobacter denitrificans ATCC 33942]
Reaction and mechanism: 3-deacetyl-3-vinylbacteriochlorophyllide a + 2 oxidized ferredoxin [iron-sulfur] cluster + ADP + phosphate = chlorophyllide a + 2 reduced ferredoxin [iron-sulfur] cluster + ATP + H2O + 2 H+ (binding of the substrate to (BchY/BchZ)2 is the initial step of COR catalysis, which is followed by formation of the ternary complex between (BchY/BchZ)2 and (BchX)2) [Roseobacter denitrificans]
Natural substrates and products: 3-acetyl-3-devinylchlorophyllide a + 2 reduced ferredoxin [iron-sulfur] cluster + ATP + H2O + 2 H+ -> bacteriochlorophyllide a + 2 oxidized ferredoxin [iron-sulfur] cluster + ADP + phosphate [Roseobacter denitrificans, Roseobacter denitrificans ATCC 33942]; 8-vinyl chlorophyllide a + 2 reduced ferredoxin [iron-sulfur] cluster + 2 H+ -> chlorophyllide a + 2 oxidized ferredoxin [iron-sulfur] cluster [Roseobacter denitrificans, Roseobacter denitrificans ATCC 33942]
Substrates and products: 8-vinyl chlorophyllide a + 2 reduced ferredoxin [iron-sulfur] cluster + 2 H+ -> chlorophyllide a + 2 oxidized ferredoxin [iron-sulfur] cluster (the substrate is purified from the Rhodobacter capsulatus strain CB1200) [Roseobacter denitrificans, Roseobacter denitrificans ATCC 33942]; for the standard DPOR/COR activity assay, a cell-free Escherichia coli extract containing overproduced Chlorobaculum tepidum DPOR subunits, BchN, BchB and BchL, is used in combination with purified recombinant COR subcomplexes, BchX2 and (BchY/BchZ)2. When using the chemical reducing agent, dithionite, instead of the natural electron donor (which might be a ferredoxin), it is essential to conduct control reactions in the absence of BchX2 and (BchY/BchZ)2 to ensure the dependence of the observed COR activity on both protein subcomplexes. The maximum COR activity is only achieved using an optimal ratio between BchX2 and (BchY/BchZ)2. Protein-protein interaction of BchX2 and (BchY/BchZ)2 is investigated in the presence of an analogue of the cosubstrate ATP, MgADP-AlF4-. Assay method evaluation, overview [Roseobacter denitrificans, Roseobacter denitrificans ATCC 33942]
Cofactors: ATP [Roseobacter denitrificans]; Fe-S center ([4Fe-4S] clusters) [Roseobacter denitrificans]; Ferredoxin (putatively the natural electron donor) [Roseobacter denitrificans]; sodium dithionite can substitute for ferredoxin as electron donor [Roseobacter denitrificans]
Metals and ions: Fe2+ (in cofactors) [Roseobacter denitrificans]; Mg2+ (required) [Roseobacter denitrificans]
Function: metabolism (the biosynthesis of all bacteriochlorophylls involves the two-electron reduction of the C7-C8 double bond of the green pigment chlorophyllide, which is catalyzed by the nitrogenase-like two-component metalloenzyme chlorophyllide oxidoreductase (COR), whereas in all methanogenic microbes, another nitrogenase-like system, CfbC/D, is responsible for the sophisticated six-electron reduction of Ni2+-sirohydrochlorin a,c-diamide in the course of coenzyme F430 biosynthesis) [Roseobacter denitrificans]; physiological function (the biosynthesis of all bacteriochlorophylls involves the two-electron reduction of the C7-C8 double bond of the green pigment chlorophyllide, which is catalyzed by the nitrogenase-like two-component metalloenzyme chlorophyllide oxidoreductase (COR), whereas in all methanogenic microbes, another nitrogenase-like system, CfbC/D, is responsible for the sophisticated six-electron reduction of Ni2+-sirohydrochlorin a,c-diamide in the course of coenzyme F430 biosynthesis) [Roseobacter denitrificans]
Subunits: oligomer (the COR components (BchY/BchZ)2 and BchX2 are organized in a ternary COR complex) [Roseobacter denitrificans]
pH optimum: 7.5 (assay at) [Roseobacter denitrificans]
Temperature optimum: 34 °C (assay at) [Roseobacter denitrificans]
Cloning: recombinant overexpression of enzymatically active subunit (BchY/BchZ)2 and BchX2 subcomplexes in Escherichia coli strain BL21(DE3), expression of N-terminally His6-tagged BchY, N-terminally thioredoxin/His/S-tagged BchX2, and untagged BchZ under the control of individual promoters. Supplementation with Fe(III)citrate and L-cysteine as sources of iron and sulfur, respectively, as media constituents has significant influence on the in vivo assembly of [4Fe-4S] clusters, growth temperature is 17°C [Roseobacter denitrificans]
Purification: recombinant N-terminally His6-tagged BchY and untagged BchZ as a subcomplex, and N-terminally thioredoxin/His/S-tagged BchX2, from Escherichia coli strain BL21(DE3) by nickel affinity chromatography under strict anaerobic conditions (i.e. in an anaerobic chamber), which is essential for the preservation of enzymatic activities. Method evaluation, overview [Roseobacter denitrificans]
Renaturation: robust reconstitution of recombinant COR activity is achieved by coupling it to another enzymatic assay using the green pigment, protochlorophyllide, as a substrate of the nitrogenase-like enzyme, dark-operative protochlorophyllide oxidoreductase (DPOR). The DPOR reaction results in the formation of chlorophyllide (Chlide), which then acts as a direct substrate of COR. Reconstitution of DPOR and COR activities requires high concentrations of ATP, as well as a suitable electron donor [Roseobacter denitrificans]
Names used: BchX [Roseobacter denitrificans]; BchY [Roseobacter denitrificans]; BchZ [Roseobacter denitrificans]; chlorophyllide oxidoreductase [Roseobacter denitrificans]; COR [Roseobacter denitrificans]